A compound

## Properties
  Formula: C25H34O4
  Exact mass: 398.2457
  Mol weight: 398.53

This compound is 17-Propylestra-1,3,5(10)-triene-3,17beta-diol diacetate.
KEGG compound C14947

## Cross-references
  PubChem: 17395945
  ChEBI: 79471
  NIKKAJI: J2.790.759H
